Relations of Homo sapiens NIBAN1 in Comparative Toxicogenomics Database, through Pathway Commons
Pathway Commons computed the links between genes from records about chemicals. Many just mean that two genes share a chemical or a treatment in the cited papers.

NIBAN1 has its expression controlled by ESR1 [PMID 20884965]; INS [PMID 28628672]; NOG [PMID 27188386]; PPARA [PMID 19710929]; TGFB1 [PMID 30165855]; TP73 [PMID 21245298].
NIBAN1 is affected by (-)-epigallocatechin 3-gallate [PMID 32512070]; 1,1,1-Trichloro-2-(o-chlorophenyl)-2-(p-chlorophenyl)ethane [PMID 18204070]; 17beta-estradiol [PMID 22217510, 30165855]; 2,2',4,4'-Tetrabromodiphenyl ether [PMID 31173147]; 3-isobutyl-1-methyl-7H-xanthine [PMID 28628672]; 4,4'-sulfonyldiphenol [PMID 28628672, 34186270]; 5-azacytidine [PMID 21245298]; 8-Br-cAMP [PMID 22079614]; Arsenic Trioxide [PMID 30093655]; Bisphenol B [PMID 34186270]; Copper [PMID 20971185, 24690739]; FR900359 [PMID 37730182]; N(alpha)-methyl-L-tryptophan [PMID 31054353]; Nicotine [PMID 23825647]; Selenium [PMID 19244175]; T-2 toxin [PMID 31863870]; Vitamin E [PMID 19244175]; afimoxifene [PMID 16849584]; aldehyde [PMID 25014914]; all-trans-retinoic acid [PMID 21934132, 23724009, 30093655]; amiodarone [PMID 19774075]; aristolochic acid A [PMID 33212167]; benzo[a]pyrene [PMID 19770486, 20064835, 27901495]; benzo[a]pyrene diol epoxide I [PMID 20018196]; benzo[e]pyrene [PMID 30157460].
NIBAN1 is affected by bicalutamide [PMID 15638997]; bisphenol A [PMID 20170705, 25181051, 27685785, 28505145, 29275510, 31601247 and 3 more]; bisphenol F [PMID 34186270]; boron molecular entity [PMID 30684454]; butanal [PMID 26079696]; calcitriol [PMID 16002434]; carbamazepine [PMID 25979313]; cisplatin [PMID 27594783]; cobalt dichloride [PMID 19376846]; coumarin [PMID 35688186]; cyclosporin A [PMID 19159671, 19770486, 20106945, 25562108, 27989131]; dexamethasone [PMID 25047013, 28628672]; diethylstilbestrol [PMID 36621641, 36653537]; disodium selenite [PMID 24383545]; disulfiram [PMID 24690739]; dorsomorphin [PMID 27188386]; doxorubicin [PMID 29803840]; enniatin [PMID 36016515]; entinostat [PMID 26272509, 27188386]; ethanol [PMID 28986285]; ethylparaben [PMID 37690743]; formaldehyde [PMID 27664576]; genistein [PMID 20884965]; hydroquinone [PMID 31256213]; indometacin [PMID 28628672].
NIBAN1 is affected by ivermectin [PMID 32959892]; lamivudine [PMID 15784690]; lucanthone [PMID 21148553]; mercury dibromide [PMID 26272509, 27188386]; methapyrilene [PMID 30157460]; methylarsonous acid [PMID 22108045]; methylmercury chloride [PMID 28001369]; norethisterone acetate [PMID 22217510]; pentanal [PMID 26079696]; perfluorononanoic acid [PMID 32588087]; perfluorooctanoic acid [PMID 36326898]; phenylmercury acetate [PMID 26272509, 27188386]; pirinixic acid [PMID 19710929]; piroxicam [PMID 21858171]; potassium chromate [PMID 22714537]; potassium dichromate [PMID 23718831]; propanal [PMID 26079696]; silicon dioxide [PMID 25895662]; sulindac sulfide [PMID 12734198]; sunitinib [PMID 31533062]; tebuconazole [PMID 30458266]; temozolomide [PMID 31758290]; titanium dioxide [PMID 30910687]; tris(2-butoxyethyl) phosphate [PMID 29024780]; tunicamycin [PMID 29453283].
NIBAN1 is affected by valproic acid [PMID 19101580, 23179753, 24383497, 27188386, 28001369]; zidovudine [PMID 15784690]; zoledronic acid [PMID 24714768].